An enzyme class
Reactions measured:
- O2 + 2-Oxoglutarate <-> H2O + 3 CO2 + Ethylene

EC 1.13, Acting on single donors with incorporation of molecular oxygen (SABIO-RK enzyme)
Class: Oxidoreductases > Acting on single donors with incorporation of molecular oxygen